Reaction: (2S)-2-methylbutanenitrile + H2O = (1Z,2S)-2-methylbutanal oxime
Mass and charge balanced.

The same reaction in each source database:
- KEGG: (Z)-2-Methylbutanal oxime <=> 2-Methylbutanenitrile + H2O
- MetaCyc: (1Z,2S)-2-methylbutanal oxime => (2S)-methylbutanenitrile + H2O
- Rhea: (1Z,2S)-2-methylbutanal oxime = (2S)-2-methylbutanenitrile + H2O
- ModelSEED: (Z)-2-methylbutanal oxime = H2O + 2-methylbutyronitrile

Names: RXN-9641.c; (E)-2-methylbutanal oxime monooxygenase
EC numbers: 1.14.13.-; 1.14.14.41 ((E)-2-methylbutanal oxime monooxygenase)
Source identifiers: KEGG R11639, MetaCyc RXN-9641, Rhea 28614, ModelSEED rxn25731
MetaNetX MNXR122916
